# T-box(Gly) regulon

Organism: Lactobacillus johnsonii NCC 533
Source: RegPrecise 3
Regulator type: RNA regulatory element
Size: 2 genes in 1 operons
Method: comparative genomics reconstruction; positions are relative to the first gene's start codon

Regulated operons:
- glyQ-glyS. Element: TTTGACAACTATAAA... at -209 (score 64.5). Genes: glyQ (LJ1320): Glycyl-tRNA synthetase alpha chain (EC 6.1.1.14); glyS (LJ1319): Glycyl-tRNA synthetase beta chain (EC 6.1.1.14).

Biological process: Amino acid metabolism
Effector: Gly-tRNA
Regulator family: RF00230
Regulog: T-box(Gly) - Lactobacillaceae
